# Exosomes (part 1 of 2)
Organism: Homo sapiens
Source: Exocarta, vesicle

Members (5314):
- 2, A1BG, A2M, A2ML1, AAAS, AACS, AAR2, AARS1, AARSD1, AASDHPPT, ABCA1, ABCA7, ABCB1, ABCB11, ABCB4, ABCB6, ABCC1, ABCC11, ABCC2, ABCC3, ABCC4, ABCC5, ABCC9, ABCD2, ABCE1, ABCF1, ABCF2, ABCF3, ABCG2, ABHD11, ABHD14B, ABHD16A, ABHD17A, ABHD17B, ABI1, ABI2, ABI3, ABI3BP, ABRAXAS2, ABT1, ACAA1, ACAA2, ACACA, ACACB, ACAD8, ACADM, ACAP1, ACAT1, ACAT2, ACBD3
- ACE, ACE2, ACHE, ACLY, ACO1, ACO2, ACOT1, ACOT11, ACOT7, ACP1, ACP2, ACP3, ACSL1, ACSL3, ACSL4, ACSL5, ACSL6, ACSM1, ACSS2, ACTA1, ACTA2, ACTB, ACTBL2, ACTC1, ACTG1, ACTG2, ACTL6A, ACTN1, ACTN2, ACTN3, ACTN4, ACTR10, ACTR1A, ACTR1B, ACTR2, ACTR3, ACTR3B, ACTR3C, ACTR5, ACTR8, ACVR1, ACVR1B, ACY1, ACY3, ADA, ADAM10, ADAM15, ADAM17, ADAM30, ADAM9
- ADAMTS1, ADAMTS12, ADAMTS13, ADAMTS2, ADAMTS3, ADAR, ADCY1, ADCY6, ADCY9, ADD1, ADD2, ADGRE5, ADGRG1, ADGRG2, ADGRG4, ADGRG6, ADGRL2, ADGRL3, ADGRV1, ADH1A, ADH1B, ADH1C, ADH5, ADH6, ADIRF, ADK, ADM, ADPRS, ADRM1, ADSL, ADSS2, AEBP1, AFDN, AFG2A, AFG2B, AFM, AFP, AGBL3, AGK, AGL, AGO2, AGPS, AGR2, AGR3, AGRN, AGT, AGTRAP, AHCTF1, AHCY, AHCYL1
- AHCYL2, AHNAK, AHNAK2, AHRR, AHSA1, AHSG, AIDA, AIF1L, AIFM1, AIFM2, AIMP1, AIMP2, AK1, AK2, AK4, AKAP12, AKAP9, AKR1A1, AKR1B1, AKR1B10, AKR1C1, AKR1C3, AKR1E2, AKR7A2, AKR7A3, AKR7L, AKT1, AKT2, ALAD, ALB, ALCAM, ALDH16A1, ALDH18A1, ALDH1A1, ALDH1A3, ALDH1B1, ALDH1L1, ALDH2, ALDH3A1, ALDH3A2, ALDH3B1, ALDH5A1, ALDH6A1, ALDH7A1, ALDH8A1, ALDH9A1, ALDOA, ALDOB, ALDOC, ALK
- ALKBH5, ALOX12, ALPG, ALPL, ALPP, ALYREF, AMBP, AMN, AMN1, AMPD2, AMY1A, AMY1B, AMY1C, AMY2A, AMY2B, ANAPC1, ANAPC2, ANAPC4, ANAPC5, ANAPC7, ANG, ANGPT1, ANGPT2, ANGPTL1, ANGPTL2, ANGPTL3, ANGPTL4, ANGPTL7, ANK1, ANKFY1, ANKH, ANKRD13A, ANKRD18B, ANKRD23, ANKRD24, ANKRD26, ANKRD28, ANKRD36, ANKRD44, ANKS1A, ANKS1B, ANLN, ANO1, ANO6, ANP32A, ANP32B, ANP32E, ANPEP, ANTXR1, ANTXR2
- ANXA1, ANXA11, ANXA13, ANXA2, ANXA2P2, ANXA3, ANXA4, ANXA5, ANXA6, ANXA7, ANXA8, AOC1, AOX1, AP1B1, AP1G1, AP1M1, AP1M2, AP1S1, AP2A1, AP2A2, AP2B1, AP2M1, AP2S1, AP3B1, AP3D1, AP3M1, AP3S2, AP4M1, AP5B1, AP5M1, AP5Z1, APAF1, APBB1IP, APCS, APEH, APEX1, APH1A, API5, APLP2, APMAP, APOA1, APOA2, APOA4, APOA5, APOB, APOBEC3A, APOBEC3B, APOBEC3C, APOC2, APOC3
- APOD, APOE, APOH, APOL1, APOL2, APOM, APP, APPL1, APPL2, APRT, AQP1, AQP2, AQP5, AQR, AR, ARAF, ARAP1, ARAP3, ARCN1, AREG, ARF1, ARF3, ARF4, ARF5, ARF6, ARFGAP3, ARFGEF1, ARFGEF2, ARFIP1, ARG1, ARHGAP1, ARHGAP15, ARHGAP17, ARHGAP18, ARHGAP23, ARHGAP26, ARHGAP33, ARHGAP35, ARHGAP4, ARHGAP45, ARHGAP6, ARHGAP8, ARHGAP9, ARHGDIA, ARHGDIB, ARHGEF1, ARHGEF12, ARHGEF16, ARHGEF17, ARHGEF18
- ARHGEF2, ARHGEF39, ARHGEF6, ARHGEF7, ARID1A, ARID5B, ARL1, ARL15, ARL2, ARL3, ARL6, ARL6IP1, ARL6IP5, ARL8A, ARL8B, ARMC3, ARMC5, ARMC6, ARMC8, ARMC9, ARMS2, ARMT1, ARPC1A, ARPC1B, ARPC2, ARPC3, ARPC4, ARPC5, ARPC5L, ARPP19, ARR3, ARRDC1, ARRDC3, ARSB, ARSF, ARSL, ARVCF, ASAH1, ASAP1, ASAP2, ASB15, ASCC3, ASH1L, ASL, ASMT, ASMTL, ASNS, ASPH, ASPN, ASS1
- ATAD2, ATAD2B, ATAD3A, ATAD3B, ATAD3C, ATG3, ATG7, ATG9A, ATIC, ATL2, ATL3, ATP10A, ATP10D, ATP11A, ATP11C, ATP12A, ATP13A3, ATP1A1, ATP1A2, ATP1A3, ATP1A4, ATP1B1, ATP1B3, ATP2A2, ATP2A3, ATP2B1, ATP2B2, ATP2B3, ATP2B4, ATP2C1, ATP4A, ATP5F1A, ATP5F1B, ATP5F1C, ATP5F1D, ATP5ME, ATP5MG, ATP5PD, ATP5PO, ATP6AP1, ATP6AP2, ATP6V0A1, ATP6V0A2, ATP6V0A4, ATP6V0C, ATP6V0D1, ATP6V0D2, ATP6V1A, ATP6V1B1, ATP6V1B2
- ATP6V1C1, ATP6V1C2, ATP6V1D, ATP6V1E1, ATP6V1F, ATP6V1G1, ATP6V1H, ATP7A, ATP7B, ATP8A1, ATP8A2, ATP8B1, ATP8B3, ATP9A, ATP9B, ATRN, ATXN1, ATXN10, ATXN2L, AURKB, AXL, AZGP1, AZU1, B2M, B3GAT3, B3GNT2, B3GNT3, B4GALT1, B4GALT3, B4GALT4, B4GALT5, B4GALT7, BABAM1, BABAM2, BACE2, BACH2, BAG1, BAG2, BAG5, BAG6, BAIAP2, BAIAP2L1, BAIAP2L2, BANF1, BASP1, BAX, BAZ1B, BBOX1, BBS4, BCAM
- BCAP31, BCAS2, BCAT1, BCCIP, BCHE, BCL11A, BCL2L12, BCR, BDH2, BDNF, BEND7, BGN, BHMT, BHMT2, BICC1, BICDL2, BIN1, BIN2, BIRC6, BLK, BLM, BLMH, BLOC1S5, BLVRA, BLVRB, BMP15, BMP3, BMP4, BMP7, BMPR2, BOLA2, BOP1, BPI, BPIFA1, BPIFA2, BPIFB1, BPNT1, BPNT2, BRAT1, BRCA2, BRD4, BRI3BP, BRIX1, BRK1, BRMS1, BROX, BSG, BST1, BST2, BTAF1
- BTF3, BTG1, BTG2, BTK, BTN1A1, BTN2A1, BTN3A1, BTN3A2, BTN3A3, BUB3, BZW1, BZW2, C10orf90, C11orf52, C11orf54, C12orf57, C16orf54, C16orf87, C16orf89, C17orf75, C19orf18, C1GALT1C1, C1QA, C1QB, C1QBP, C1QC, C1QTNF1, C1QTNF3, C1R, C1RL, C1S, C1orf198, C2CD5, C2orf74, C2orf88, C3, C4A, C4B, C4BPA, C4BPB, C5, C5orf24, C5orf46, C6, C6orf163, C7, C8A, C8G, C8orf33, C9
- CA1, CA12, CA14, CA2, CA4, CA6, CA9, CAB39, CAB39L, CABP1, CACNA1E, CACNA1S, CACNA2D1, CACNA2D2, CACNA2D4, CACYBP, CAD, CADM1, CADM4, CALB1, CALM1, CALM2, CALM3, CALML3, CALML5, CALR, CALU, CAMK2D, CAMK2G, CAMK4, CAMKK2, CAMKV, CAMP, CAMTA1, CAND1, CAND2, CANT1, CANX, CAP1, CAPG, CAPN1, CAPN2, CAPN5, CAPN7, CAPNS1, CAPNS2, CAPRIN1, CAPS, CAPS2, CAPZA1
- CAPZA2, CAPZB, CARD9, CARHSP1, CARM1, CARMIL1, CARMIL2, CARS1, CASK, CASP14, CASP3, CASP6, CASP9, CASTOR1, CAT, CAV1, CAV2, CAVIN1, CAVIN2, CBL, CBLB, CBR1, CBR3, CBS, CBX1, CBX3, CBX5, CBX8, CC2D1A, CC2D1B, CCAR1, CCAR2, CCDC158, CCDC171, CCDC175, CCDC22, CCDC25, CCDC33, CCDC47, CCDC50, CCDC88B, CCDC93, CCDC9B, CCL2, CCL20, CCL22, CCL28, CCL5, CCL7, CCM2
- CCN1, CCNDBP1, CCNY, CCNYL1, CCPG1, CCR4, CCR5, CCS, CCT2, CCT3, CCT4, CCT5, CCT6A, CCT6B, CCT7, CCT8, CD101, CD109, CD14, CD151, CD163, CD163L1, CD19, CD1A, CD1B, CD1C, CD2, CD200, CD209, CD22, CD226, CD24, CD247, CD248, CD274, CD276, CD2AP, CD2BP2, CD300A, CD320, CD33, CD36, CD37, CD38, CD3D, CD3E, CD3G, CD4, CD40, CD40LG
- CD44, CD46, CD47, CD48, CD5, CD53, CD55, CD58, CD59, CD5L, CD6, CD63, CD68, CD70, CD74, CD79B, CD80, CD81, CD82, CD84, CD86, CD8A, CD8B, CD9, CD99, CD99L2, CDC16, CDC23, CDC25B, CDC27, CDC37, CDC42, CDC42BPA, CDC42BPB, CDC42BPG, CDC42SE2, CDC5L, CDCA3, CDCA8, CDCP1, CDH1, CDH11, CDH13, CDH17, CDH2, CDH23, CDH3, CDH6, CDH9, CDHR2
- CDHR5, CDIPT, CDK1, CDK11B, CDK12, CDK13, CDK14, CDK16, CDK17, CDK18, CDK2, CDK3, CDK4, CDK5, CDK5R2, CDK5RAP2, CDK6, CDK9, CDS2, CDSN, CDV3, CEACAM1, CEACAM5, CEACAM6, CEACAM8, CEL, CELF1, CELF2, CEMIP, CEMIP2, CENPE, CENPV, CEP131, CEP250, CEP350, CEP55, CEP97, CERS1, CES2, CES3, CETP, CFAP20, CFAP298, CFAP337, CFAP43, CFAP44, CFAP58, CFAP70, CFB, CFD
- CFH, CFHR3, CFI, CFL1, CFL2, CFTR, CHCHD3, CHD1L, CHD4, CHD6, CHD9, CHID1, CHLSN, CHMP1A, CHMP1B, CHMP2A, CHMP2B, CHMP3, CHMP4A, CHMP4B, CHMP4C, CHMP5, CHMP6, CHORDC1, CHP1, CHRDL2, CHRNA3, CHST1, CHST12, CHST14, CHTF18, CHUK, CIAO1, CIB1, CIP2A, CIRBP, CISD2, CIT, CITED1, CKAP4, CKAP5, CKB, CKMT1A, CLASP1, CLASP2, CLC, CLCA4, CLCN3, CLCN4, CLCN5
- CLCN7, CLDN1, CLDN12, CLDN18, CLDN2, CLDN3, CLDN4, CLDN5, CLDN6, CLDN7, CLDND1, CLEC11A, CLEC1B, CLEC3B, CLIC1, CLIC2, CLIC3, CLIC4, CLIC5, CLIC6, CLINT1, CLIP2, CLN3, CLNS1A, CLPX, CLRN3, CLSTN1, CLTA, CLTB, CLTC, CLTCL1, CLTRN, CLU, CLUH, CLVS2, CMAS, CMBL, CMIP, CMPK1, CMPK2, CMTR1, CMYA5, CNDP2, CNGB1, CNKSR2, CNKSR3, CNN1, CNN2, CNN3, CNNM2
- CNNM3, CNNM4, CNOT1, CNOT11, CNOT7, CNOT9, CNP, CNPY2, CNTFR, CNTLN, CNTN1, CNTN5, CNTNAP4, COASY, COBLL1, COCH, COG1, COG2, COG3, COG4, COG5, COG6, COG7, COL11A1, COL12A1, COL14A1, COL15A1, COL16A1, COL17A1, COL18A1, COL1A1, COL1A2, COL21A1, COL24A1, COL2A1, COL3A1, COL4A1, COL4A2, COL4A3, COL5A1, COL5A2, COL6A1, COL6A2, COL6A3, COL7A1, COLEC10, COLEC12, COLGALT1, COMMD3, COMP
- COMT, COPA, COPB1, COPB2, COPE, COPG1, COPG2, COPS2, COPS3, COPS4, COPS5, COPS6, COPS8, COPZ1, COQ6, CORO1A, CORO1B, CORO1C, CORO7, COTL1, COX4I1, COX5B, CP, CPA1, CPB1, CPD, CPM, CPN2, CPNE1, CPNE2, CPNE3, CPNE5, CPNE6, CPNE8, CPOX, CPS1, CPSF1, CPSF3, CPSF6, CPSF7, CPVL, CR1, CR2, CRABP2, CRAMP1, CRB2, CRB3, CREB5, CREG1, CRIP2
- CRIPT, CRISPLD1, CRK, CRKL, CRLF3, CRMP1, CRNKL1, CRNN, CROCC, CROCC2, CRTAP, CRTC2, CRYAA, CRYAB, CRYBG1, CRYL1, CRYM, CRYZ, CRYZL1, CS, CSDE1, CSE1L, CSF1, CSF2, CSF3, CSK, CSMD2, CSN1S1, CSN2, CSN3, CSNK1A1, CSNK1D, CSNK1G1, CSNK1G3, CSNK2A1, CSNK2A2, CSNK2B, CSPG4, CSPG5, CSRP1, CSRP2, CST3, CST4, CST5, CSTA, CSTB, CSTF1, CSTF3, CTBP1, CTBP2
- CTDNEP1, CTDSP1, CTDSPL, CTH, CTNNA1, CTNNA2, CTNNB1, CTNND1, CTNND2, CTNS, CTPS1, CTPS2, CTR9, CTSA, CTSB, CTSC, CTSD, CTSF, CTSG, CTSH, CTSL, CTSS, CTSV, CTSZ, CTTN, CUBN, CUL1, CUL2, CUL3, CUL4A, CUL4B, CUL5, CUTA, CUX2, CWC25, CWF19L1, CXADR, CXCL1, CXCL16, CXCL2, CXCL8, CXCR4, CYB5A, CYB5B, CYB5R1, CYB5R3, CYBB, CYBRD1, CYC1, CYFIP1
- CYFIP2, CYP17A1, CYP2D6, CYRIA, CYRIB, CYSRT1, CYSTM1, CYTH2, CYTH3, DAAM1, DAB2, DACT1, DAD1, DAG1, DAPP1, DARS1, DBF4B, DBH, DBI, DBN1, DBNL, DCAF7, DCBLD2, DCD, DCHS2, DCK, DCLK1, DCLK2, DCN, DCPS, DCT, DCTN1, DCTN2, DCTN3, DCTPP1, DCUN1D3, DCXR, DDAH1, DDAH2, DDB1, DDC, DDN, DDOST, DDR1, DDR2, DDRGK1, DDT, DDX1, DDX17, DDX18
- DDX19A, DDX19B, DDX21, DDX23, DDX27, DDX39A, DDX39B, DDX3X, DDX3Y, DDX4, DDX46, DDX47, DDX49, DDX5, DDX50, DDX6, DDX60, DECR1, DEF6, DEFA1B, DEFA3, DEK, DENND3, DENND6A, DENR, DEPDC1B, DERA, DERL1, DES, DGKA, DHCR24, DHCR7, DHFR, DHRS1, DHRS7, DHX15, DHX16, DHX30, DHX34, DHX36, DHX9, DIAPH1, DIAPH3, DIMT1, DIP2A, DIP2B, DIP2C, DIRAS2, DIS3, DIS3L2
- DISC1, DKC1, DKK1, DKK3, DLAT, DLC1, DLD, DLG1, DLG2, DLG3, DLST, DMAP1, DMBT1, DMD, DNAAF10, DNAAF5, DNAH12, DNAH17, DNAH2, DNAH5, DNAH7, DNAH8, DNAI3, DNAJA1, DNAJA2, DNAJB1, DNAJB11, DNAJB3, DNAJB6, DNAJB8, DNAJB9, DNAJC10, DNAJC13, DNAJC19, DNAJC2, DNAJC3, DNAJC5, DNAJC7, DNAJC8, DNAJC9, DNASE1L1, DNM1, DNM1L, DNM2, DNM3, DNMT1, DNMT3A, DNPEP, DNPH1, DNTT
- DOCK1, DOCK10, DOCK11, DOCK2, DOCK5, DOCK7, DOCK8, DOCK9, DOK1, DOK2, DOK3, DOK7, DOP1B, DPEP1, DPEP3, DPP3, DPP4, DPP7, DPY30, DPYS, DPYSL2, DPYSL3, DRG1, DRG2, DSC1, DSC2, DSC3, DSG1, DSG2, DSG3, DSN1, DSP, DST, DSTN, DTX2, DTX3L, DTX4, DTYMK, DUOX2, DUS3L, DUSP26, DUSP3, DUT, DYNC1H1, DYNC1I2, DYNC1LI1, DYNC1LI2, DYNC2H1, DYNLL1, DYNLRB1
- DYNLT1, DYSF, DYTN, EBNA1BP2, ECE1, ECH1, ECHDC1, ECHS1, ECM1, ECPAS, EDC3, EDC4, EDF1, EDIL3, EDNRB, EEA1, EEF1A1, EEF1A1P5, EEF1A2, EEF1B2, EEF1D, EEF1E1, EEF1G, EEF2, EEFSEC, EFCAB5, EFEMP1, EFEMP2, EFHD2, EFL1, EFNB1, EFNB2, EFR3A, EFTUD2, EGF, EGFL7, EGFR, EHBP1L1, EHD1, EHD2, EHD3, EHD4, EHHADH, EHMT2, EIF1AY, EIF2A, EIF2AK2, EIF2B1, EIF2B2, EIF2B3
- EIF2B4, EIF2B5, EIF2D, EIF2S1, EIF2S2, EIF2S3, EIF3A, EIF3B, EIF3C, EIF3CL, EIF3D, EIF3E, EIF3F, EIF3G, EIF3H, EIF3I, EIF3J, EIF3K, EIF3L, EIF3M, EIF4A1, EIF4A2, EIF4A3, EIF4B, EIF4E, EIF4G1, EIF4H, EIF5, EIF5A, EIF5A2, EIF5AL1, EIF5B, EIF6, EIPR1, ELANE, ELAPOR1, ELAVL1, ELMO1, ELMO2, ELMO3, ELOB, ELOC, ELP1, ELP2, ELP3, EMB, EMD, EME2, EMG1, EMILIN1
- EMILIN2, EML3, EML4, EML5, ENAH, ENDOD1, ENG, ENGASE, ENO1, ENO2, ENO3, ENPEP, ENPP1, ENPP3, ENPP4, ENPP6, ENPP7, ENTPD1, ENTPD2, ENTPD4, EPB41, EPB41L1, EPB41L2, EPB41L3, EPB41L4B, EPB41L5, EPB42, EPCAM, EPHA1, EPHA2, EPHA3, EPHA4, EPHA5, EPHB1, EPHB2, EPHB3, EPHB4, EPHX1, EPHX2, EPN1, EPN2, EPN3, EPO, EPPK1, EPRS1, EPS15, EPS15L1, EPS8, EPS8L1, EPS8L2
- EPS8L3, EPX, ERAP1, ERBB2, ERBB3, ERBB4, ERBIN, ERCC2, ERG28, ERGIC1, ERGIC2, ERLIN1, ERLIN2, ERMAP, ERMN, ERMP1, ERO1A, ERP29, ERP44, ERVK-6, ESAM, ESD, ESM1, ESRP1, ESRP2, ESYT1, ESYT2, ETF1, ETFA, ETFB, ETHE1, EVA1A, EVA1B, EVI2B, EVL, EVPL, EXOC1, EXOC2, EXOC3, EXOC3L4, EXOC4, EXOC5, EXOC6, EXOC6B, EXOC7, EXOC8, EXOSC1, EXOSC3, EXOSC4, EXOSC5
- EXOSC6, EXOSC7, EXT2, EXTL2, EYS, EZR, F10, F11, F11R, F13A1, F2, F2R, F2RL3, F3, F5, F7, F8, F8A3, F9, FABP1, FABP3, FABP5, FADD, FAF1, FAH, FAHD2A, FAM120A, FAM120B, FAM151A, FAM171A1, FAM171A2, FAM174A, FAM174B, FAM177A1, FAM178B, FAM184A, FAM186A, FAM193B, FAM209A, FAM20A, FAM20C, FAM234A, FAM3B, FAM3C, FAM83F, FAM83H, FAM91A1, FAM98A, FAM98B, FANCI
- FANCM, FAP, FARP1, FARP2, FARSA, FARSB, FAS, FASLG, FASN, FAT1, FAT2, FAT4, FBL, FBLN1, FBLN2, FBN1, FBN2, FBN3, FBP1, FBP2, FBXL12, FBXL20, FBXL4, FBXL8, FBXO15, FBXO17, FBXO2, FBXO22, FBXO45, FBXO6, FBXW8, FCER1G, FCER2, FCGBP, FCGR2A, FCGR2C, FCGRT, FCN1, FCN2, FCN3, FCRLA, FCSK, FDFT1, FDPS, FEN1, FERMT1, FERMT2, FERMT3, FES, FGA
- FGB, FGD2, FGD4, FGF16, FGF18, FGF19, FGFBP1, FGFR1, FGFR2, FGFR3, FGFR4, FGFRL1, FGG, FGL2, FGR, FH, FHAD1, FHIP1B, FHL1, FHL5, FHOD1, FIGNL1, FKBP15, FKBP1A, FKBP3, FKBP4, FKBP5, FLAD1, FLG2, FLII, FLNA, FLNB, FLNC, FLOT1, FLOT2, FLT1, FLVCR1, FMN1, FMNL1, FMNL2, FMNL3, FMOD, FN1, FN3K, FN3KRP, FNBP1L, FNDC1, FNTA, FOLH1, FOLR1
- FOXF1, FPGT, FRAT1, FREM2, FREM3, FRK, FRMD5, FRMD8, FRMPD3, FRYL, FSCN1, FSD2, FSIP2, FST, FTCD, FTH1, FTL, FTSJ3, FUBP1, FUBP3, FUCA1, FUCA2, FURIN, FUS, FUT2, FUT3, FUT6, FUT8, FUZ, FXR1, FXR2, FXYD2, FXYD3, FYB1, FYCO1, FYN, FZD2, FZD6, FZD7, G3BP1, G3BP2, G6PD, GAA, GABARAPL2, GABPA, GABRB2, GAK, GAL3ST4, GALE, GALK1
- GALM, GALNT13, GALNT2, GALNT3, GALNT4, GALNT5, GALNT6, GALNT7, GANAB, GAPDH, GAPDHS, GAR1, GARIN1B, GARS1, GART, GAS6, GATD1, GBA1, GBE1, GBF1, GBP1, GBP6, GC, GCA, GCLM, GCN1, GCNT2, GCNT3, GDA, GDF1, GDF11, GDF15, GDF2, GDF3, GDF5, GDF9, GDI1, GDI2, GDPD3, GDPD5, GEMIN2, GEMIN4, GEMIN5, GET3, GET4, GFAP, GFM1, GFM2, GFPT1, GFPT2
- GFRA1, GFRA3, GFUS, GGA1, GGA3, GGACT, GGCT, GGH, GGT1, GGT2P, GGT3P, GGTLC1, GGTLC2, GHITM, GID8, GIMAP4, GIMAP8, GIPC1, GIPC2, GJA1, GJB1, GJC1, GK2, GLA, GLB1, GLDC, GLG1, GLIPR2, GLMN, GLO1, GLRX, GLRX3, GLS, GLT8D1, GLUD1, GLUL, GLYR1, GM2A, GMDS, GMFG, GMPPA, GMPPB, GMPR2, GMPS, GNA11, GNA12, GNA13, GNA14, GNA15, GNAI1
- GNAI2, GNAI3, GNAL, GNAO1, GNAQ, GNAS, GNAT1, GNAT2, GNAT3, GNAZ, GNB1, GNB1L, GNB2, GNB3, GNB4, GNB5, GNE, GNG10, GNG11, GNG12, GNG2, GNG5, GNG7, GNL1, GNL2, GNL3, GNPDA1, GNPDA2, GNPNAT1, GNPTG, GNS, GOLGA2, GOLGA3, GOLGA5, GOLGA7, GOLGB1, GOLIM4, GOLM1, GOLM2, GOLPH3, GORAB, GORASP2, GOSR1, GOT1, GOT2, GP1BA, GP1BB, GP5, GP6, GP9
- GPA33, GPC1, GPC3, GPC4, GPC5, GPC6, GPD1, GPD1L, GPI, GPM6A, GPNMB, GPR107, GPR143, GPR155, GPR176, GPR179, GPRASP3, GPRC5A, GPRC5B, GPRC5C, GPS1, GPT, GPX1, GPX2, GPX3, GPX4, GRAP2, GRB2, GRB7, GREM1, GRHPR, GRID1, GRIN1, GRIP2, GRIPAP1, GRK2, GRK5, GRK6, GRM2, GRM3, GRM7, GRN, GRTP1, GRWD1, GSDMA, GSDMD, GSDME, GSE1, GSK3A, GSK3B
- GSN, GSPT1, GSPT2, GSR, GSS, GSTA1, GSTA2, GSTA3, GSTA5, GSTCD, GSTK1, GSTM1, GSTM2, GSTM3, GSTM5, GSTO1, GSTO2, GSTP1, GTF2B, GTF2I, GTF3C4, GTF3C5, GTPBP1, GTPBP2, GTSE1, GUSB, GYPC, GYS1, GYS2, GZMA, H1-0, H1-1, H1-10, H1-2, H1-3, H1-4, H1-5, H1-6, H1-8, H2AC1, H2AC12, H2AC14, H2AC15, H2AC18, H2AC20, H2AC21, H2AC25, H2AC4, H2AC6, H2AC7
- H2AJ, H2AX, H2AZ1, H2AZ2, H2BC1, H2BC11, H2BC12, H2BC13, H2BC14, H2BC15, H2BC17, H2BC18, H2BC20P, H2BC21, H2BC26, H2BC3, H2BC5, H2BC7, H2BC9, H3-3A, H3-4, H3-5, H3C11, H3C15, H4C4, H4C7, HACD3, HADH, HADHA, HADHB, HAL, HAPLN1, HAPLN3, HARS1, HARS2, HAS1, HAT1, HAUS5, HBA2, HBB, HBD, HBE1, HBG1, HBG2, HBS1L, HCFC1, HCK, HCN3, HDAC1, HDAC2
- HDAC3, HDAC5, HDAC6, HDGF, HDHD2, HDHD5, HDLBP, HEBP1, HEBP2, HECTD3, HECTD4, HEG1, HELLS, HEPH, HERC5, HEXA, HEXB, HGD, HGF, HGFAC, HGH1, HGS, HIC2, HID1, HIF1A, HINT1, HINT3, HIVEP1, HIVEP3, HK1, HK2, HLA-A, HLA-B, HLA-C, HLA-DMB, HLA-DPB1, HLA-DQA1, HLA-DQB1, HLA-DRA, HLA-DRB1, HLA-DRB3, HLA-DRB5, HLA-E, HLA-G, HLA-H, HM13, HMBS, HMCN1, HMGA1, HMGA2
- HMGB1, HMGB2, HMGB3, HMGCS1, HMGCS2, HMOX2, HNMT, HNRNPA0, HNRNPA1, HNRNPA2B1, HNRNPA3, HNRNPAB, HNRNPC, HNRNPCL1, HNRNPCL2, HNRNPCL3, HNRNPCL4, HNRNPD, HNRNPDL, HNRNPF, HNRNPH1, HNRNPH2, HNRNPH3, HNRNPK, HNRNPL, HNRNPM, HNRNPR, HNRNPU, HNRNPUL1, HNRNPUL2, HOMER3, HOXB3, HOXB7, HP, HP1BP3, HPCA, HPCAL1, HPD, HPDL, HPGD, HPR, HPRT1, HPS6, HPSE, HPX, HRAS, HRG, HRNR, HS2ST1, HSD17B10
- HSD17B12, HSD17B4, HSDL2, HSH2D, HSP90AA1, HSP90AA2P, HSP90AA4P, HSP90AB1, HSP90AB2P, HSP90AB3P, HSP90B1, HSPA12A, HSPA12B, HSPA13, HSPA1A, HSPA1B, HSPA1L, HSPA2, HSPA4, HSPA4L, HSPA5, HSPA6, HSPA7, HSPA8, HSPA9, HSPB1, HSPB8, HSPD1, HSPE1, HSPG2, HSPH1, HTATIP2, HTATSF1, HTRA1, HTRA3, HTT, HUWE1, HYAL2, HYI, HYOU1, IARS1, IBTK, ICAM1, ICAM2, ICAM3, ICAM5, IDE, IDH1, IDH2, IDH3A
- IDH3B, IDI1, IDNK, IFI16, IFIT1, IFIT3, IFIT5, IFITM1, IFITM2, IFITM3, IFNG, IFNGR1, IFRD1, IFT140, IGF1R, IGF2, IGF2BP2, IGF2BP3, IGF2R, IGFALS, IGFBP2, IGFBP3, IGFBP4, IGFBP6, IGFBP7, IGFL1, IGHA1, IGHA2, IGHG1, IGHG2, IGHG3, IGHG4, IGHM, IGHV3-11, IGHV3-7, IGHV4-31, IGKC, IGKV1-5, IGKV2-24, IGKV3-20, IGKV3D-15, IGKV4-1, IGLC1, IGLC2, IGLC3, IGLC6, IGLC7, IGLL5, IGLV1-40, IGLV1-44
- IGLV2-11, IGLV3-21, IGLV4-3, IGSF3, IGSF8, IKBKB, IKBKG, IKZF5, IL10, IL11, IL13, IL13RA2, IL15RA, IL17B, IL17RC, IL19, IL1RAP, IL1RAPL1, IL1RL2, IL1RN, IL22RA1, IL23A, IL27RA, IL3, IL36G, IL4I1, IL5, IL6, IL6ST, IL7, ILDR1, ILF2, ILF3, ILK, ILKAP, IMMT, IMP3, IMPA1, IMPA2, IMPDH1, IMPDH2, INA, INF2, INHBA, INHBB, INO80B, INPP1, INPP4A, INPP5A, INPP5B
- INPP5D, INPPL1, INS, INSM2, INSR, INSRR, INTS1, INTS11, INTS3, IPO11, IPO4, IPO5, IPO7, IPO8, IPO9, IQCG, IQGAP1, IQGAP2, IQGAP3, IRAG1, IRAK1BP1, IRF6, IRS2, IRS4, ISCU, ISG15, ISG20L2, IST1, ISY1, ISYNA1, ITCH, ITGA1, ITGA11, ITGA2, ITGA2B, ITGA3, ITGA4, ITGA5, ITGA6, ITGA9, ITGAL, ITGAM, ITGAV, ITGAX, ITGB1, ITGB2, ITGB3, ITGB4, ITGB5, ITGB6
- ITGB7, ITGB8, ITIH1, ITIH2, ITIH3, ITIH4, ITK, ITLN1, ITM2B, ITM2C, ITPA, ITPR2, ITPR3, ITPRID1, ITPRIPL2, ITSN1, ITSN2, IVL, JADE2, JAG1, JAK1, JAK2, JAK3, JAKMIP1, JAM3, JCHAIN, JMJD1C, JPH3, JPT1, JPT2, JUP, KALRN, KARS1, KATNAL2, KBTBD11, KCNAB2, KCNG2, KCNH1, KCNN4, KCNS3, KCNT1, KCT2, KCTD12, KCTD14, KCTD21, KDELR2, KDM1A, KDM6B, KHDRBS1, KHK
- KHSRP, KIAA0319L, KIAA0513, KIAA1217, KIAA2013, KIDINS220, KIF12, KIF13A, KIF13B, KIF15, KIF17, KIF18B, KIF1B, KIF21A, KIF23, KIF26A, KIF2A, KIF3A, KIF3B, KIF3C, KIF4A, KIF5A, KIF5B, KIF5C, KIF6, KIF9, KIFBP, KIFC1, KIFC3, KIRREL1, KIT, KL, KLC1, KLC2, KLC4, KLHDC10, KLHL14, KLHL22, KLK1, KLK10, KLK11, KLK5, KLK6, KLK7, KLK8, KLKB1, KLRG2, KMT2C, KMT2D, KNG1
- KPNA1, KPNA2, KPNA3, KPNA4, KPNA6, KPNB1, KPRP, KRAS, KRIT1, KRR1, KRT1, KRT10, KRT12, KRT13, KRT14, KRT15, KRT16, KRT17, KRT18, KRT19, KRT2, KRT20, KRT24, KRT25, KRT27, KRT28, KRT3, KRT31, KRT33B, KRT36, KRT37, KRT38, KRT4, KRT5, KRT6A, KRT6B, KRT6C, KRT7, KRT71, KRT72, KRT73, KRT74, KRT75, KRT76, KRT77, KRT78, KRT79, KRT8, KRT80, KRT84
- KRT9, KRTCAP3, KRTDAP, KTN1, KYAT3, L1CAM, LACRT, LAD1, LAMA1, LAMA3, LAMA4, LAMA5, LAMB1, LAMB2, LAMB3, LAMC1, LAMC2, LAMP1, LAMP2, LAMTOR1, LAMTOR3, LAMTOR4, LANCL1, LANCL2, LAP3, LAPTM5, LARGE2, LARP7, LARS1, LAS1L, LASP1, LAT, LAT2, LBP, LBR, LCK, LCMT1, LCN1, LCN1P1, LCN2, LCP1, LCP2, LDHA, LDHAL6B, LDHB, LDLR, LEPR, LEPROTL1, LETM1, LFNG
- LGALS1, LGALS3, LGALS3BP, LGALS4, LGALS7B, LGALS8, LGALS9B, LGALSL, LGMN, LGR4, LGR5, LGR6, LHFPL2, LIF, LIG1, LIG3, LIMA1, LIME1, LIMS1, LIMS2, LIMS4, LIN7A, LIN7C, LINGO1, LIPA, LIPG, LIPH, LLGL1, LLGL2, LMAN1, LMAN2, LMBRD1, LMCD1, LMNA, LMNB1, LMNB2, LNPEP, LONP1, LOXL2, LOXL4, LPA, LPCAT3, LPGAT1, LPIN3, LPL, LPO, LPP, LRATD2, LRBA, LRG1
- LRP1, LRP10, LRP1B, LRP2, LRP4, LRP5, LRP6, LRPPRC, LRRC1, LRRC15, LRRC26, LRRC32, LRRC47, LRRC57, LRRC59, LRRC75A, LRRC8A, LRRC8C, LRRC8D, LRRC8E, LRRFIP1, LRRFIP2, LRRK2, LRSAM1, LSM12, LSM2, LSM3, LSM6, LSP1, LSR, LSS, LST1, LTA4H, LTB4R, LTBP1, LTBP2, LTBP3, LTBP4, LTF, LTK, LTN1, LUC7L, LUM, LY6G6F, LY75, LY9, LYAR, LYN, LYPD3, LYPLA1
- LYPLA2, LYPLAL1, LYZ, LZTR1, M6PR, MACC1, MACF1, MACROH2A1, MACROH2A2, MADD, MAGEA4, MAGEB17, MAGEB2, MAGED2, MAGI3, MAGIX, MAGOHB, MAGT1, MAL2, MALT1, MAMDC2, MAN1A1, MAN1A2, MAN1B1, MAN2A1, MAN2B1, MANF, MAP1A, MAP1B, MAP1LC3A, MAP1S, MAP2, MAP2K1, MAP2K2, MAP2K3, MAP2K4, MAP2K6, MAP2K7, MAP3K1, MAP3K19, MAP4, MAP4K4, MAP7, MAPK1, MAPK13, MAPK14, MAPK1IP1L, MAPK3, MAPK8, MAPK8IP1